Ortholog: nitric oxide reductase NorQ protein
KEGG ortholog K04748
Symbol: norQ

[Reactions catalysed]
- 2 Nitric oxide + 2 Ferrocytochrome c + 2 H+ <=> Nitrous oxide + 2 Ferricytochrome c + H2O (R00294)

[Functional classification]
- KEGG Orthology (KO) > Not Included in Pathway or Brite > Unclassified: metabolism > Energy metabolism

[Genes in model organisms]
- Pseudomonas aeruginosa PAO1: nirQ

[Cross-references]
- COG: COG0714
- TC: 3.D.4.10
